One subsystem of Curated model of A. baumannii ATCC 19606 (BioModels MODEL2406250008), a genome-scale metabolic model of Acinetobacter baumannii ATCC 19606 = CIP 70.34 = JCM 6841: 14 reactions and 16 genes.

1. Phosphoenolpyruvate:D-erythrose-4-phosphate C-(1-carboxyvinyl)transferase (phosphate hydrolysing, 2-carboxy-2-oxoethyl-forming), EC 2.5.1.54
   D-Erythrose 4-phosphate + Phosphoenolpyruvate -> Orthophosphate + 2-Dehydro-3-deoxy-D-arabino-heptonate 7-phosphate  (cytoplasm)
   Genes: PROKKA_02725 or PROKKA_03014

2. 2-Dehydro-3-deoxy-D-arabino-heptonate 7-phosphate phosphate-lyase (cyclyzing), EC 4.2.3.4
   2-Dehydro-3-deoxy-D-arabino-heptonate 7-phosphate -> 3-Dehydroquinate + Orthophosphate  (cytoplasm)
   Genes: PROKKA_01456

3. 3-Dehydroquinate hydro-lyase, EC 4.2.1.10
   3-Dehydroquinate <-> 3-Dehydroshikimate + H2O  (cytoplasm)
   Genes: PROKKA_02611 or PROKKA_02749

4. Shikimate:NADP+ 3-oxidoreductase, EC 1.1.1.25, 1.1.1.282
   3-Dehydroshikimate + NADPH -> Shikimate + NADP+ + H+  (cytoplasm)
   Genes: PROKKA_01533

5. ATP:shikimate 3-phosphotransferase, EC 2.7.1.71
   Shikimate + ATP -> ADP + Shikimate 3-phosphate  (cytoplasm)
   Genes: PROKKA_01455

6. Phosphoenolpyruvate:3-phosphoshikimate 5-O-(1-carboxyvinyl)-transferase, EC 2.5.1.19
   Shikimate 3-phosphate + Phosphoenolpyruvate -> 5-O-(1-Carboxyvinyl)-3-phosphoshikimate + Orthophosphate  (cytoplasm)
   Genes: PROKKA_02351

7. 5-O-(1-Carboxyvinyl)-3-phosphoshikimate phosphate-lyase (chorismate-forming), EC 4.2.3.5
   5-O-(1-Carboxyvinyl)-3-phosphoshikimate -> Orthophosphate + Chorismate  (cytoplasm)
   Genes: PROKKA_02984

8. chorismate pyruvate-lyase (amino-accepting, EC 4.1.3.27
   Chorismate + Ammonia -> Anthranilate + Pyruvate + H2O  (cytoplasm)
   Genes: PROKKA_02195 or PROKKA_00852

9. N-(5-Phospho-D-ribosyl)anthranilate:pyrophosphate phosphoribosyl-transferase, EC 2.4.2.18
   Anthranilate + 5-Phospho-alpha-D-ribose 1-diphosphate -> Diphosphate + N-(5-Phospho-D-ribosyl)anthranilate  (cytoplasm)
   Genes: PROKKA_02192

10. N-(5-Phospho-beta-D-ribosyl)anthranilate ketol-isomerase, EC 5.3.1.24
   N-(5-Phospho-D-ribosyl)anthranilate -> 1-(2-Carboxyphenylamino)-1-deoxy-D-ribulose 5-phosphate  (cytoplasm)
   Genes: PROKKA_01729

11. 1-(2-Carboxyphenylamino)-1-deoxy-D-ribulose-5-phosphate carboxy-lyase(cyclizing), EC 4.1.1.48
   1-(2-Carboxyphenylamino)-1-deoxy-D-ribulose 5-phosphate -> CO2 + Indoleglycerol phosphate + H2O  (cytoplasm)
   Genes: PROKKA_02191

12. Chorismate pyruvate-lyase (amino-accepting), EC 4.1.3.27
   Chorismate + L-Glutamine -> L-Glutamate + Pyruvate + Anthranilate  (cytoplasm)
   Genes: PROKKA_02195 or PROKKA_00852

13. Chorismate pyruvatemutase, EC 5.4.99.5
   Chorismate <-> Prephenate  (cytoplasm)
   Genes: PROKKA_02350 or PROKKA_02558

14. prephenate hydro-lyase (decarboxylating, EC 4.2.1.51, 4.2.1.91
   Prephenate -> CO2 + Phenylpyruvate + H2O  (cytoplasm)
   Genes: PROKKA_02350

Subsystem: Phenylalanine, tyrosine and tryptophan biosynthesis; rn01100 Metabolic pathways; rn01110 Biosynthesis of secondary metabolites; rn01230 Biosynthesis of amino acids